1,4-dihydroxy-2-naphthoate biosynthesis in Synechococcus sp. (strain JA-3-3Ab) (Cyanobacteria bacterium Yellowstone A-Prime)

Class: Quinol/quinone metabolism

Sub-pathway: 1,4-dihydroxy-2-naphthoate from chorismate
Step 2 of 7: 2-succinyl-5-enolpyruvyl-6-hydroxy-3-cyclohexene-1-carboxylate synthase, gene menD (CYA_0082), UniProt Q2JY06, EC 2.2.1.9
  isochorismate + 2-oxoglutarate + H(+) = 5-enolpyruvoyl-6-hydroxy-2-succinyl-cyclohex-3-ene-1-carboxylate + CO2 [RHEA:25593]
  Cofactors: Mg(2+), Mn(2+), thiamine diphosphate
  Evidence for the pathway: by sequence model
